neoxanthin synthase (NSY, UniProt Q9LWA6)

Organism: Solanum lycopersicum
EC: 5.3.99.9

Function
Neoxanthin synthase is an enzyme in the chloroplast that catalyzes the first chemical reaction in the abscisic acid biosynthesis whereby the epoxide ring of violaxanthin is opened to form neoxanthin.

Reactions catalysed
Violaxanthin => Neoxanthin